Text mining of the figure suggests these Homo sapiens genes: ATR, LAP, PERP, MDM2, SMAD4, RAD21, GSK3B, SP1, SP2, PI3, BUB3, CDK7, CDK2, MYT1, ATM, MAL, AIDA

Caption: The significant pathways: “p53” (A) and “cell cycle” (B) of regulated genes are demonstrated. Differentially expressed genes belonging to these pathways were assigned to a predetermined colour scale, which was subsequently imposed on the gene/protein symbol field (left third for ChiPS vs HC, middle third for ChiPS vs ACC, right third for ChiPS vs GPCCi001-A). The green and red colors indicate, respectively, upregulated and downregulated gene expression in the relevant comparisons.
Paper: Forced differentiation in vitro leads to stress-induced activation of DNA damage response in hiPSC-derived chondrocyte-like cells. Ewelina Stelcer, et al. PLoS One. 2018;13(6):e0198079. PMC5986142, Fig 5
Pathway figure: Forced differentiation in vitro leads to stress-induced activation of DNA damage response in hiPSC-derived chondrocyte-like cells
